DMD
Organism: Homo sapiens

Complexes listed under this subunit:
1. DMD, DAG1 [PDB; PDB:1eg4]
2. DMD x4 [PDB; PDB:1dxx, PDB:3uun, PDB:9d58]
3. L-periaxin-Drp2 complex: DMD, UTRN, DRP2, DAG1, PRX [Compleat; PMID 11430802]
4. Smooth muscle dystroglycan complex: SGCE, DMD, UTRN, SGCD [Compleat; PMID 10473626]
5. Kir4.1-dystrophin complex, cortical astrocytes: DMD, UTRN, KCNJ10 [Compleat; PMID 15102837]
6. Trpc1-dystrophin-alpha1-syntrophin complex: DMD, UTRN, TRPC1, SNTA1 [Compleat; PMID 17202249]
7. Nitric oxide synthase-dystrophin complex, skeletal muscle: DMD, NOS1, UTRN [Compleat; PMID 7545544]
8. Epithelial utrophin-associated protein complex: DTNB, DMD, UTRN, SNTB2, SNTB1, DTNA [Compleat; PMID 10209032]
9. DGC: DTNB, DMD, LAMA2, NOS1, CAV3, SGCG, SNTA1, SNTB2, SNTB1, DAG1, SGCB, SGCA, SGCD, SNTG1, SNTG2, DTNA [SIGNOR]
10. Brain-derived dystrobrevin-syntrophin complex: DTNB, DMD, UTRN, SNTA1, SNTB2, SNTB1, SNTG1, SNTG2, DTNA [Compleat; PMID 10545507]
11. Dystrophin-associated glycoprotein complex DGC (Dag1, Dp71f, Sgcd, Snta1), retinal glia cells: DMD, UTRN, SGCD [Compleat; PMID 10984432]
12. Dystrophin glycoprotein complex, CNS variant: SGCE, DTNB, DMD, SNTA1, DAG1 x2, SGCZ, SNTG1 [ComplexPortal; PMID 29068540, 14755292, 19899002; PDB:1EG4]
13. Dystrophin-sarcoglycan-syntrophin complex, skeletal muscle: DMD, UTRN, SGCG, SNTA1, SNTB2, SNTB1, SGCB, SGCA, SGCD, SNTG1, SNTG2 [Compleat; PMID 9864373]
14. Dystrophin glycoprotein complex, skeletal muscle variant: DMD, SGCG, SNTA1, SNTB1, DAG1 x2, SSPN, SGCB, SGCA, SGCD, DTNA [ComplexPortal; PMID 29068540, 14755292, 19899002; PDB:1EG4]
15. Dystrophin glycoprotein complex, retinal outer plexiform layer variant: DTNB, DMD, SGCG, SNTA1, SNTB1, DAG1 x2, SSPN, SGCB, SGCA, SGCD [ComplexPortal; PMID 29068540, 14755292, 19899002; PDB:1EG4]
16. dystrophin-associated glycoprotein complex: SGCE, KRT19, DMD, UTRN, CAV3, KCNJ10, SNTB2, SNTB1, DAG1, SSPN, PGM5, SGCB, SGCA, SGCD, FKRP, MAGEE1 [Compleat; PMID 8119949, 9395445, 7592992, 10988290, 8576247, 14623885, 17993586, 7937874, 8282811]